Abca17 (MGI:MGI:3625331)
GO-CAM causal activity model. Organism: Mus musculus.

Annotated activities:
- Abca17 acts causally upstream of or within neutral lipid metabolic process [direct assay: PMID 15810880]
Other statements:
- Abca17 (located in endoplasmic reticulum) [direct assay: PMID 15810880]